TM2D2 (Homo sapiens): relations recorded in Comparative Toxicogenomics Database

TM2D2 is affected by 2-palmitoylglycerol [PMID 37199045]; acrylamide [PMID 32763439]; aflatoxin B1 [PMID 27153756]; antimycin A [PMID 33512557]; aristolochic acid A [PMID 33212167]; benzene [PMID 19162166]; benzo[a]pyrene [PMID 27901495]; bisphenol A [PMID 29275510]; bortezomib [PMID 20977926]; cisplatin [PMID 19561079]; copper(II) sulfate [PMID 19549813]; cyclosporin A [PMID 25562108]; deguelin [PMID 33512557]; dicrotophos [PMID 28302478]; iron dichloride [PMID 35984750]; naphthoquinone [PMID 23811387]; paracetamol [PMID 22230336, 33387578]; sunitinib [PMID 31533062]; urethane [PMID 28818685]; valproic acid [PMID 20546886, 21427059, 23179753, 29154799].